nox5 (ZFIN:ZDB-GENE-091120-9)
Organism: Danio rerio
Type: Gene Ontology causal activity model

Annotated activities:
- nox5 acts causally upstream of or within neutrophil migration [genetic interaction: PMID 24835391]